ribostamycin biosynthesis

Source: MetaCyc pathway diagram

Identifier: PWY-7015

Processes:
1. O2 + paromamine => hydrogen peroxide + 6'-dehydroparomamine
   catalysed by: BtrQ; NeoG; TacB; KanI
2. 6'-dehydroparomamine + glu => neamine + 2-oxoglutarate
   catalysed by: KacL; NeoN; BtrB
3. neamine + PRPP => 5''-phosphoribostamycin + diphosphate
   catalysed by: BtrL; NeoM
4. H2O + 5''-phosphoribostamycin => phosphate + ribostamycin
   catalysed by: BtrP; NeoI
